Aminosugar Metabolism in Thermotoga maritima MSB8
Subsystem of iLJ478, a genome-scale metabolic model of Thermotoga maritima MSB8. It holds 7 reactions and 6 genes.

1. N-acetylglucosamine-6-phosphate deacetylase, EC 3.5.1.25
   N-Acetyl-D-glucosamine 6-phosphate + H2O ⇌ Acetate + D-Glucosamine 6-phosphate  (cytosol)
   Genes: TM0814

2. Glucosamine-6-phosphate deaminase, EC 3.5.99.6
   D-Glucosamine 6-phosphate + H2O ⇌ D-Fructose 6-phosphate + Ammonium  (cytosol)
   Genes: TM0813

3. Glutamine-fructose-6-phosphate transaminase, EC 2.6.1.16
   D-Fructose 6-phosphate + L-Glutamine → D-Glucosamine 6-phosphate + L-Glutamate  (cytosol)
   Genes: TM0148

4. Phosphoglucosamine mutase, EC 5.4.2.10
   D-Glucosamine 6-phosphate → D-Glucosamine 1-phosphate  (cytosol)
   Genes: glmM

5. Glucosamine-1-phosphate N-acetyltransferase, EC 2.3.1.4, 2.3.1.157
   Acetyl-CoA + D-Glucosamine 1-phosphate → N-Acetyl-D-glucosamine 1-phosphate + CoA + H+  (cytosol)
   Genes: glmU

6. UDP-N-acetylglucosamine diphosphorylase, EC 2.7.7.23
   N-Acetyl-D-glucosamine 1-phosphate + H+ + UTP → Diphosphate + UDP-N-acetyl-D-glucosamine  (cytosol)
   Genes: glmU

7. Beta-N-acetylhexosaminidase, cytosol, EC 3.2.1.52
   N,N'-diacetylchitobiose + H2O → 2 N-Acetyl-D-glucosamine  (cytosol)
   Genes: TM0809